Automatic matches of the figure's words to Homo sapiens gene names (unchecked): HMOX1, HMOX2, BLVRA, ABCC3, ABCC2, KLHL1, SYCE1L, UGT1A1, UGT1A10, UGT1A8, UGT1A7, UGT1A6, UGT1A4

Caption: The overview of heme degradation and bilirubin metabolism. Heme is converted into bilirubin via HMOX and biliverdin reductase in macrophages and transported to hepatocytes. Hepatocytes conjugate bilirubin using UGT1A1 and excrete it through either MRP2 to the gut or MRP3 back to the bloodstream. The bacterial metabolite of conjugated bilirubin, urobilin, can be reabsorbed back into the body or excreted via feces. The reabsorbed urobilin and the conjugated bilirubin in the bloodstream can be excreted through urine
Paper: Heme oxygenase, biliverdin reductase, and bilirubin pathways regulate oxidative stress and insulin resistance: a focus on diabetes and therapeutics. Wang-Hsin Lee, et al. Clin Sci (Lond). 2025 Jan;139(2). PMC12204025, F7
Pathway figure: Schematic overview of the heme degradation pathway
